# Cytosol;Nucleoli;Nucleoli rim
Organism: Homo sapiens
Source: HPA subcellular, additional location

Members (2):
MXI1, RNF169